OptFlux repository model iCyj826: Chlorocyclohexane and chlorobenzene degradation
Organism: an organism that the file does not name
5 reactions and 3 genes.
The model file names no subsystems; reactions are grouped by the subsystem or pathway that their identifiers have in BiGG, VMH, KEGG or MetaCyc, so a group may be only a fragment of its pathway.

reaction | equation | compartment | EC | gene rule | PMID
rxn03691 | H+ + 3-Chloro-cis,cis-muconate <=> CO2 + Cl- + Protoanemonin | cytosol | 5.5.1.1 | Cyan7822_0117 | -
rxn03671 | H2O + 2,4,5-Trichloro-2,5-cyclohexadiene-1-ol <=> H+ + Cl- + 2,5-Dichloro-2,5-cyclohexadiene-1,4-diol | cytosol | 3.8.1.5 | Cyan7822_5683 or Cyan7822_6597 | -
1,3,4,6-Tetrachloro-1,4-cyclohexadiene chlorohydrolase | H2O + 1,3,4,6-Tetrachloro-1,4-cyclohexadiene <=> H+ + Cl- + 2,4,5-Trichloro-2,5-cyclohexadiene-1-ol | cytosol | 3.8.1.5 | Cyan7822_5683 or Cyan7822_6597 | -
beta-hexachlorocyclohexane halidohydrolase | H2O + beta-BHC <=> H+ + Cl- + beta-2,3,4,5,6-Pentachlorocyclohexanol | cytosol | 3.8.1.5 | Cyan7822_5683 or Cyan7822_6597 | -
beta-2,3,4,5,6-Pentachlorocyclohexanol halidohydrolase | H2O + beta-2,3,4,5,6-Pentachlorocyclohexanol <=> H+ + Cl- + beta-2,3,5,6-Tetrachloro-1,4-cyclohexanediol | cytosol | 3.8.1.5 | Cyan7822_5683 or Cyan7822_6597 | -

Genes: Cyan7822_0117, Cyan7822_5683, Cyan7822_6597